Relations of Homo sapiens DNM3 in Comparative Toxicogenomics Database, through Pathway Commons
Gene-to-gene relations here were derived automatically, often by joining two papers through a shared chemical. They need not mean that one gene acts on the other.

DNM3 has its expression controlled by NOG [PMID 27188386].
DNM3 is affected by (-)-epigallocatechin 3-gallate [PMID 22079256]; 2,2',4,4'-Tetrabromodiphenyl ether [PMID 31675489]; 2,3,7,8-tetrachlorodibenzodioxine [PMID 30096437]; 2,4,6-tribromophenol [PMID 31675489]; 2,4-dibromophenyl 2,4,6-tribromophenyl ether [PMID 31675489]; Aflatoxin B2 alpha [PMID 30157460]; Arsenic [PMID 25304211]; Arsenic Trioxide [PMID 26705709]; N(alpha)-methyl-L-tryptophan [PMID 31054353]; aflatoxin B1 [PMID 30157460]; aldehyde [PMID 25014914]; all-trans-retinoic acid [PMID 23724009]; aristolochic acid A [PMID 33212167]; benzo[a]pyrene [PMID 27901495, 30157460]; benzo[e]pyrene [PMID 30157460]; bisphenol A [PMID 31601247]; butanal [PMID 26079696]; decabromodiphenyl ether [PMID 31675489]; dorsomorphin [PMID 27188386]; entinostat [PMID 27188386]; ethylparaben [PMID 37690743]; fulvestrant [PMID 31601247]; gallic acid [PMID 34408198]; methapyrilene [PMID 30157460]; nickel sulfate [PMID 22714537].
DNM3 is affected by pentanal [PMID 26079696]; phenobarbital [PMID 19084549]; phenylmercury acetate [PMID 26272509, 27188386]; potassium chromate [PMID 22079256]; progesterone [PMID 21795739]; propanal [PMID 26079696]; silicon dioxide [PMID 25895662]; trichostatin A [PMID 24935251, 28542535]; valproic acid [PMID 23179753, 24383497, 24935251, 25192806, 25979313, 26272509 and 2 more].